MOGAT3 (Homo sapiens): relations recorded in KEGG
The pairs below are inferred automatically from reactions and complexes. Any citations are for those, not for the pair itself.

MOGAT3 catalyses a step that follows the step catalysed by LIPA; RPE65.
MOGAT3 catalyses a step that precedes the step catalysed by ACER3.